# PLXNB1
Organism: Homo sapiens
Identifier: O43157
Protein name: Plexin-B1

Regulation collected from pathway and interaction resources:
- SEMA4D (Semaphorin-4D) activates PLXNB1 [CellChatDB, CellPhoneDB, CellTalkDB, DIP, EMBRACE, Fantom5, HINT, HPMR, HPRD, ICELLNET, IntAct, Ramilowski2015, SIGNOR, STRING, Wang, connectomeDB2020, iTALK; PMID 10520995, 11937491, 12198496, 27533782, 24043639, 20877282, 11245885]
- SEMA4A (Semaphorin-4A) acts on PLXNB1 [CellChatDB, CellTalkDB, Cellinker, ICELLNET, SPIKE, UniProt, connectomeDB2020; PMID 27533782, 20043131, 24043639, 26633812, 29981480, 17318185]
- MET (Hepatocyte growth factor receptor) acts on PLXNB1 [Cellinker, HINT, HPRD, IntAct, PhosphoPoint, SPIKE; PMID 28536399, 12198496, 15184888, 22404908]
- ERBB2 (Receptor tyrosine-protein kinase erbB-2) acts on PLXNB1 [PhosphoSite, REACH, Sparser, iPTMnet; PMID 19805522, 20880496]
- SEMA4C (Semaphorin-4C) acts on PLXNB1 [Cellinker; PMID 26633812]
- AR (Androgen receptor) regulates transcription of PLXNB1 [HTRIdb; PMID 20610535]
- STAT1 (Signal transducer and activator of transcription 1-alpha/beta) regulates transcription of PLXNB1 [PAZAR; PMID 17558387]
- hsa-miR-214 targets the mRNA of PLXNB1 [miRTarBase; PMID 21216304]
- Phosphorylation at Tyr1708 by ERBB2 [PhosphoSite, REACH, Sparser; PMID 20880496]
- Phosphorylation at Tyr1732 by ERBB2 [PhosphoSite, REACH; PMID 20880496]
- Binding partners, no direction known: ARHGEF11 [HINT, HPRD, Lit-BM-17; PMID 12183458, 12220504, 22404908, 12123608, 12730235]; ARHGEF12 [HINT, HPRD, Lit-BM-17; PMID 12220504]; PLXNA1 [HINT, HPRD; PMID 12559962, 25315821]; RAC1 [HINT, HPRD; PMID 21912513, 12123608]; RND1 [HINT, HPRD, IntAct, Lit-BM-17, SPIKE; PMID 12730235, 15297673, 25531777, 29040270, 14732713, 22807448, 17145710]; RND3 [HINT, IntAct, SPIKE; PMID 12730235, 29040270, 14732713, 17145710]

Intercellular roles and location: adhesion, cell adhesion, cell surface, cell surface ligand, extracellular, intracellular, plasma membrane, plasma membrane transmembrane, receptor, secreted, transmembrane, transmembrane predicted